A KEGG ortholog group

Pathways:
  Cell adhesion molecules (map04514)
  IgSF CAM signaling (map04517)

Diseases:
  Tourette syndrome (H00862)
  Trichotillomania (H00864)

The ortholog described above: SLIT and NTRK-like protein 1
KEGG ortholog K25832
Symbol: SLITRK1

Genes in model organisms:
  Homo sapiens (human): SLITRK1
  Mus musculus (house mouse): Slitrk1
  Rattus norvegicus (rat): Slitrk1
  Danio rerio (zebrafish): slitrk1

References:
  Aruga J et al. Human SLITRK family genes: genomic organization and expression profiling in normal brain and brain tumor tissue. Gene 315:87-94 (2003) doi:10.1016/s0378-1119(03)00715-7
